MNXR122809: RXN-942.c

Reaction: m-xylene (MNXM3300) + fumarate (MNXM737340) = 3-methylbenzylsuccinate(2-) (MNXM9415)
Mass and charge balanced.
Compounds:
- m-xylene (MNXM3300; chebi:28488), C8H10, charge 0, SMILES CC1=CC=CC(C)=C1
- fumarate (MNXM737340; chebi:29806), C4H2O4, charge -2, SMILES O=C([O-])/C=C/C(=O)[O-]
- 3-methylbenzylsuccinate(2-) (MNXM9415; chebi:191236), C12H12O4, charge -2, SMILES CC1=CC=CC(CC(CC(=O)[O-])C(=O)[O-])=C1

The same reaction in each source database:
- MetaCyc RXN-942: 1,3-dimethylbenzene + fumarate => (3-methylbenzyl)succinate
- ModelSEED rxn25560 (RXN-942.c): Fumarate + m-Xylene = (3-methylbenzyl)succinate
